# Fibrous Meningioma
Organism: Homo sapiens
Source: DisGeNet, disease

Members (12):
AKT1, ALAD, BAP1, CST3, CSTB, CTSL, HES1, MLLT10, NF2, PGR, PTEN, SMO